Candidate Homo sapiens genes, from OCR of the figure and alias matching: HNRNPL, PIK3CB, PFKFB2

Caption: In ovarian cancer cells, a non-coding RNA transcribed from the PIK3CB promoter recruits hnRNPL and promotes its condensation, which activates PIK3CB transcription and downstream AKT signaling pathway, thus promoting glycolysis and cancer progression
Paper: hnRNPL phase separation activates PIK3CB transcription and promotes glycolysis in ovarian cancer. Fengjiang Qin, et al. Nat Commun. 2025;16(NA). PMC12103590, F8
Pathway figure: Proposed model of hnRNPL phase separation promoting glycolysis in ovarian cancer
